A KEGG ortholog group

Reactions catalysed
- ATP + Peptide diphthine + Ammonia + H+ <=> AMP + Diphosphate + Peptide diphthamide (R03613)

Functional classification
- KEGG Orthology (KO) > Brite Hierarchies > Protein families: genetic information processing > Translation factors
- Enzymes > 6. Ligases > 6.3  Forming carbon-nitrogen bonds > 6.3.1  Acid-D-ammonia (or amine) ligases (amide synthases) > 6.3.1.14  diphthine---ammonia ligase
- Translation factors > Eukaryotic type > Elongation factors > Elongation associated factors

The ortholog described above: diphthine-ammonia ligase
KEGG ortholog K06927
Symbol: DPH6
EC: 6.3.1.14

Genes in model organisms
- Homo sapiens (human): DPH6
- Mus musculus (house mouse): Dph6
- Drosophila melanogaster (fruit fly): CG1578
- Caenorhabditis elegans (nematode): dph-6
- Saccharomyces cerevisiae (budding yeast): DPH6
- Arabidopsis thaliana (thale cress): AT3G04480
- Rattus norvegicus (rat): Dph6
- Danio rerio (zebrafish): dph6
- Schizosaccharomyces pombe (fission yeast): dph6
- Oryza sativa japonica (Japanese rice): 9270287

Cross-references
- COG: COG2102
- GO: 0017178

References
- Su X et al. Chemogenomic approach identified yeast YLR143W as diphthamide synthetase. Proc Natl Acad Sci U S A 109:19983-7 (2012) doi:10.1073/pnas.1214346109
